The signaling cascade activated by leptin, leading to excitatory synapse formation in hippocampal neurons
Leptin Induces Hippocampal Synaptogenesis via CREB-Regulated MicroRNA-132 Suppression of p250GAP. Matasha Dhar, et al. Mol Endocrinol. 2014 Jul;28(7):1073-1087. PMC4075163, Figure 8

Schematic representation of the signaling cascade activated by leptin, leading to excitatory synapse formation in hippocampal neurons. AMPAR, α-amino-3-hydroxy-5-methyl-4-isoxazolepropionic acid receptor; CREB, cAMP response element–binding protein; LepR, leptin receptor; Mek/Erk, mitogen-activated protein kinase pathway; miR132, microRNA-132; NMDAR, N-methyl-d-aspartate receptor; p250GAP, p250 GTPase activating protein; Rac1, Ras-related C3 botulinum toxin substrate 1; 3′UTR, 3′-untranslated region.

Automatic matches of the figure's words to Homo sapiens gene names (unchecked): CREM, CREB3L4, LEPR, ATF2, CREB1, MAPK1, CREB3L2, CREB3L3, CREB3, ATF1, GRIN2C, MAPK3, MAP2K2, GRIN2D, GRIN2B, CREB3L1, MAP2K1, GRIN2A, GRIN1, GRIN3B, CREB5, GRIN3A
